Organism: Mus musculus

Ligands in cell-cell communication lists:
1. Sodium: listed by MEBOCOST; metabolite transporter

Receptor: Slc5a3
Protein name: Sodium/myo-inositol cotransporter